cyhalothrin
Apolygus lucorum, Comparative Toxicogenomics Database, MeSH C037304

Cyhalothrin results in increased expression of mRNA:
- HSC70 (PMID 25448821)

Cyhalothrin results in increased expression of protein:
- HSC70 (PMID 25448821)
